Caption: Modification strategy and construction pathway for engineered S. cerevisiae GlmDP/pdc1/5/6Δ. Note: (A) Strategy for enhancing GlcN and reducing ethanol via CRISPR-Cas9. (B) Sequential construction process involving GlmD/GlmP integration and pdc1, pdc5, and pdc6 deletion
Paper: Glucosamine Yield Improvement in Engineered Saccharomyces cerevisiae with Ethanol Yield Reduction by Carbon Flux Redistribution. Mingsi Ke, et al. Foods. 2026 Apr;15(7). PMC13073038, F1
Pathway figure: Modification strategy and construction pathway for engineered S
